AhR activation in the liver leading to subsequent adverse neurodevelopmental outcomes
Homo sapiens pathway, WikiPathways WP5749
Classified as: brain disease pathway

Molecular Adverse Outcome Pathway for AOP 458, "AhR activation in the liver leading to Subsequent Adverse Neurodevelopmental Outcomes in Mammals". Key Event nodes and the relationships between them are from AOP-Wiki RDF 97191db (2026-08-01); the green pathway nodes are the molecular pathways mapped to each Key Event and approved in the molAOP Builder (snapshot 2026-08-13). The source AOP was developed in a non-human species; the mapped molecular pathways are human.

Steps of the pathway:
- KE18: Activation, AhR -- [Aryl hydrocarbon receptor pathway]
- KE18: Activation, AhR leads to KE295: Induction, Upregulation of glucuronyltransferase activity
- KE295: Induction, Upregulation of glucuronyltransferase activity -- [Glucuronidation]
- KE295: Induction, Upregulation of glucuronyltransferase activity leads to KE961: Increased, Clearance of thyroxine from serum
- KE961: Increased, Clearance of thyroxine from serum -- [Thyroid hormones production and peripheral downstream signaling effects]
- KE961: Increased, Clearance of thyroxine from serum leads to KE281: Thyroxine (T4) in serum, Decreased
- KE281: Thyroxine (T4) in serum, Decreased -- [Thyroxine (thyroid hormone) production]
- KE281: Thyroxine (T4) in serum, Decreased leads to KE280: Thyroxine (T4) in neuronal tissue, Decreased
- KE281: Thyroxine (T4) in serum, Decreased leads to KE402: Cognitive function, decreased
- KE280: Thyroxine (T4) in neuronal tissue, Decreased leads to KE756: Hippocampal gene expression, Altered
- KE756: Hippocampal gene expression, Altered -- [Hippocampal synaptogenesis and neurogenesis]
- KE756: Hippocampal gene expression, Altered leads to KE758: Hippocampal Physiology, Altered
- KE758: Hippocampal Physiology, Altered -- [Complement system in neuronal development and plasticity]
- KE758: Hippocampal Physiology, Altered -- [Hippocampal synaptogenesis and neurogenesis]
- KE758: Hippocampal Physiology, Altered leads to KE402: Cognitive function, decreased

Linked pathways: Hippocampal synaptogenesis and neurogenesis; Glucuronidation; Complement system in neuronal development and plasticity; Aryl hydrocarbon receptor pathway; Thyroid hormones production and peripheral downstream signaling effects; Thyroxine (thyroid hormone) production
Notes on components:
- [Hippocampal synaptogenesis and neurogenesis]: molAOP Builder mapping: high confidence, causative connection; assessment relationship=causative, basis=likely, specificity=includes, coverage=keysteps; approved 2026-08-11T11:46:57.939346
- [Glucuronidation]: molAOP Builder mapping: high confidence, causative connection; assessment relationship=causative, basis=known, specificity=specific, coverage=complete; approved 2026-08-10T12:03:40.763986
- [Hippocampal synaptogenesis and neurogenesis]: molAOP Builder mapping: high confidence, causative connection; assessment relationship=causative, basis=known, specificity=includes, coverage=keysteps; approved 2026-08-11T11:47:17.464664
- [Complement system in neuronal development and plasticity]: molAOP Builder mapping: medium confidence, other connection; assessment relationship=bidirectional, basis=likely, specificity=includes, coverage=minor; approved 2026-08-11T11:47:07.271097
- [Aryl hydrocarbon receptor pathway]: molAOP Builder mapping: high confidence, causative connection; assessment relationship=None, basis=None, specificity=None, coverage=None; approved 2026-04-12T16:58:05.530964
- [Thyroid hormones production and peripheral downstream signaling effects]: molAOP Builder mapping: medium confidence, undefined connection; assessment relationship=unclear, basis=likely, specificity=includes, coverage=minor; approved 2026-08-10T11:30:12.944455
- [Thyroxine (thyroid hormone) production]: molAOP Builder mapping: high confidence, causative connection; assessment relationship=None, basis=None, specificity=None, coverage=None; approved 2026-03-03T08:48:33.834124
References:
- Martens M et al. (2022) Providing Adverse Outcome Pathways from the AOP-Wiki in a Semantic Web Format to Increase Usability and Accessibility of the Content Appl In Vitro Toxicol. PMID 35388368
- Martens M et al. (2018) Introducing WikiPathways as a Data-Source to Support Adverse Outcome Pathways for Regulatory Risk Assessment of Chemicals and Nanomaterials Front Genet. PMID 30622555